Curated chemical-gene interactions, Comparative Toxicogenomics Database
Organism: Rattus norvegicus

The compound results in decreased activity of protein:
- Hmgcr (PMID 9199277)

Compound: Ketocholesterols (MeSH D007653)
